CNGB1 (Homo sapiens): relations recorded in NCI Pathway Interaction Database
These relations were computed from reaction records, so a cited paper may support only one of the underlying steps.

CNGB1 catalyses a step that follows the step catalysed by AGT [PMID 1883394, 8125934, 9846481, 10677043, 11287959, 11355880 and 11 more]; PTP4A3 [PMID 1883394, 8125934, 9846481, 10677043, 11287959, 11355880 and 11 more].